The 4,4'-dinotropicolinanilide compound 28 (DNPA28) Family (TC 1.D.61)
============================================================

Transporter Classification Database family. Class 1: Channels/Pores; subclass 1.D: Non-Ribosomally Synthesized Channels.

The 4,4'-dinotropicolinanilide compound 28 (DNPA28) Family This compound, in contrast to some of its analogues which function as carriers (see 2.B.18 and 2.B.24), appears to function as an anion channel under physioloically relevant voltages. Moreover, compound 28 exhibited "open-closed" conductance activity in planar bilayers with an apparent pore size of about 8 Å, similar to that of a Cl- anion (6.5 Å). Probably the pore forms by a self-assembly process via pi-pi interactions as suggested on the basis of several lines of evidence including x-ray structures revealing pi-pi stacks (Yamnitz et al. 2010; Gale et al. 2017).